Possible Homo sapiens genes, matched automatically to the figure's text: APCS, SERPINA1, APOA1, RAC2, RBP4, VCAM1, ICAM1, CRP, F5, SAA4, TTR, SAA2, ALB, APOA2, FTL, EZR, AGT, HRG, ORM2, ACTB, F9, FGG, EGF, FN1, ORM1, MSN, C4BPA, HP, VCL, MYL6, C4BPB, ACTG2, LBP, SDCBP, S1PR3, RAMP3, RHO, ARHGDIB, SDC2, GNG12, GNG5, WASL, CDH2, GNB1, CREB3L3, VEGFA, PDGFRB, TGFBR3, PFN1, CDC42, GNA13, PDIA3, GNAS, RALA, RRAS2, RHOG, MYLK, GNA11, MYH9, PDGFB, NPR3, NT5C, RAP1B

Caption: The hypothetic model of immune dysregulation and increased ROS that induces renal injuries in patients with severe COVID-19(A) Pathways are displayed in square boxes, proteins are displayed in circles, while metabolites are displayed in hexagons. The Z score of the activity of a pathway is displayed as dots beside the respective pathway in a red (for serum) or blue (for urine) box, with its size representing the log10(p value) of each pathway and its color representing the Z score value. Relative protein or metabolite expression is labeled beside the respective molecule. aRho, regulation of actin-based motility by Rho.(B) Serum DEPs involved in the acute phase response and leukocyte extravasation signaling.(C) Serum DEPs involved in the coagulation system.(D) Serum DEPs involved in the actin cytoskeleton and Rho signaling.(E) Urine DEPs involved in the ephrin receptor signaling, sphingosine-1-phosphate signaling, and adrenomedullin signaling. The relative expression values of proteins are shown in the pie chart.
Paper: Proteomic and metabolomic profiling of urine uncovers immune responses in patients with COVID-19. Xiaojie Bi, et al. Cell Rep. 2022 Jan 18;38(3):110271-110271. PMC8712267, F5
Pathway figure: Proteomic and metabolomic profiling of urine uncovers immune responses in patients with COVID-19
